A biochemical reaction

[Equation]
Dimethylallyl diphosphate + 2-Acylphloroglucinol <=> Diphosphate + 2-Acyl-4-prenylphloroglucinol

[Compounds]
Diphosphate (C00013, H4P2O7)
Dimethylallyl diphosphate (C00235, C5H12O7P2)
2-Acylphloroglucinol (C21498, C7H5O4R)
2-Acyl-4-prenylphloroglucinol (C21499, C12H13O4R)

[Substrate-product pairs]
2-Acylphloroglucinol / 2-Acyl-4-prenylphloroglucinol (RC01869)

Name of this reaction: dimethylallyl-diphosphate:2-acylphloroglucinol 4-dimethylallyltransferase
KEGG reaction R11609

[Enzymes]
2-acylphloroglucinol 4-prenyltransferase (EC 2.5.1.136)

[Orthologs]
2-acylphloroglucinol 4-prenyltransferase (PT1L, K21590)

[Cross-references]
RHEA: 51755
